Schematic model of CCI in inducing the activation of microglia and NP
P2Y6 Receptor-Mediated Spinal Microglial Activation in Neuropathic Pain. Jiang Bian, et al. Pain Res Manag. 2019;2019:2612534. PMC6589212, F5

Schematic model of CCI in inducing the activation of microglia and NP. (a) Rats suffered from mechanical allodynia and thermal hyperalgesia after the CCI operation, along with the overexpression of P2Y6 receptors in spinal microglia, which involved in the activation of microglia by prompting the release of IL-6. Accordingly, IL-6 could induce the activation of JAK/STAT signaling in microglia. (b) Activation of P2Y6 resulted in boosted secretion of IL-6, which in turn activated the JAK/STAT pathway, further activating the microglia in secreting more IL-6. It finally formed a positive-feedback loop.
